Pathway figure: Signaling pathway ahead of the expression of genes that encodes NPR1 by ISR against pathogens
Paper: Bioinoculants for Bioremediation Applications and Disease Resistance: Innovative Perspectives. Twinkle Chaudhary, et al. Indian J Microbiol. 2019 Jun;59(2):129-136. PMC6458209, F1
